Reaction: (3R)-3-isocyano-fatty acyl-[acyl-carrier protein]:L-lysyl-[L-lysyl-carrier protein] (3R)-3-isocyano-fatty acyltransferase (hydrolysing)
KEGG reaction R13508

Equation
2 (3R)-3-Isocyanobutanoyl-[acyl-carrier protein] + L-Lysyl-[L-lysyl-carrier protein] + 2 NADPH <=> (3R)-N-[(2S)-1-Hydroxy-6-[(3R)-3-isocyanobutanamido]hexan-2-yl]-3-isocyanobutanamide + [L-Lysyl-carrier protein] + 2 Acyl-carrier protein + 2 NADP+

Compounds
  NADPH (C00005, C21H30N7O17P3)
  NADP+ (C00006, C21H29N7O17P3)
  Acyl-carrier protein (C00229, HSR)
  (3R)-3-Isocyanobutanoyl-[acyl-carrier protein] (C23044)
  L-Lysyl-[L-lysyl-carrier protein] (C23045)
  (3R)-N-[(2S)-1-Hydroxy-6-[(3R)-3-isocyanobutanamido]hexan-2-yl]-3-isocyanobutanamide (C23046)
  [L-Lysyl-carrier protein] (C23047)

Enzymes
  isonitrile lipopeptide synthase (EC 2.3.1.329)
